# Congenital erythrocytosis
Organism: Homo sapiens
Source: UniProt keyword, keyword

Members (6):
1. BPGM, EGLN1, EPAS1, EPO, EPOR, VHL